PDK3 (pyruvate dehydrogenase kinase, isozyme 3)
Signalling relations curated in SPIKE. Organism: Homo sapiens.

Interacts with: DLAT (IP) [PMID 16189514]